A compound

Properties
- Formula: C10H9NO5
- Exact mass: 223.0481
- Mol weight: 223.18

Reactions
- Malonyl-CoA + Anthranilate <=> CoA + this compound (R00989, EC 2.3.1.113)

The compound described above: N-Malonylanthranilate
KEGG compound C03147

Cross-references
- PubChem: 6035
- NIKKAJI: J68.575E
